Organism: Rhodospirillum rubrum (strain ATCC 11170 / ATH 1.1.1 / DSM 467 / LMG 4362 / NCIMB 8255 / S1)

Member: 5-methylthioribulose-1-phosphate/5-deoxyribulose-1-phosphate aldolase, gene ald2 (Rru_A0359), UniProt Q2RXI1, EC 4.1.2.62
  5-(methylsulfanyl)-D-ribulose 1-phosphate => 2-(methylsulfanyl)acetaldehyde + dihydroxyacetone phosphate [RHEA:56940] PMID:29133429, PMID:31950558
  5-deoxy-D-ribulose 1-phosphate => dihydroxyacetone phosphate + acetaldehyde [RHEA:61300] PMID:31950558
  Cofactors: Co(2+)
  Evidence for the pathway: curator inference (PMID:29133429)
Member: 1-methylthio-D-xylulose 5-phosphate methylsulfurylase, gene cupin (Rru_A2000), UniProt Q2RSU5, EC 2.8.4.6
  S-methyl-1-thio-D-xylulose 5-phosphate + glutathione => S-(methylsulfanyl)glutathione + 1-deoxy-D-xylulose 5-phosphate [RHEA:57080] PMID:23035785, PMID:23042035
  S-(methylsulfanyl)glutathione + AH2 => methanethiol + glutathione + A [RHEA:57092] PMID:23035785, PMID:23042035
  Evidence for the pathway: curator inference (PMID:29133429)
Member: 5-methylthioribulose-1-phosphate isomerase, gene rlp (Rru_A1998), UniProt Q2RSU7, EC 5.3.3.23
  5-(methylsulfanyl)-D-ribulose 1-phosphate = S-methyl-1-thio-D-xylulose 5-phosphate [RHEA:57100] PMID:18826254
  5-(methylsulfanyl)-D-ribulose 1-phosphate = 1-(methylsulfanyl)ribulose 5-phosphate [RHEA:57580] PMID:18826254
  Evidence for the pathway: curator inference (PMID:29133429)

Sub-pathway: S-methyl-5-thio-alpha-D-ribose 1-phosphate from S-methyl-5'-thioadenosine (phosphorylase route)
Step 1 of 1: S-methyl-5'-thioadenosine phosphorylase, gene mtnP (Rru_A0361), UniProt Q2RXH9, EC 2.4.2.28
  S-methyl-5'-thioadenosine + phosphate => 5-(methylsulfanyl)-alpha-D-ribose 1-phosphate + adenine [RHEA:11852] PMID:23042035, PMID:31950558
  5'-deoxyadenosine + phosphate => 5-deoxy-alpha-D-ribose 1-phosphate + adenine [RHEA:24869] PMID:31950558
  Function: Catalyzes the reversible phosphorylation of S-methyl-5'-thioadenosine (MTA) to adenine and 5-methylthioribose-1-phosphate (PubMed:23042035, PubMed:31950558). Involved in the breakdown of MTA, a major by-product of polyamine biosynthesis. Responsible for the first step in the methionine salvage pathway after MTA has been generated from S-adenosylmethionine. Has broad substrate specificity with 6-aminopurine nucleosides as preferred substrates (By similarity). Also catalyzes the phosphorylation of 5'-deoxyadenosine (5'dAdo) to 5-deoxyribose 1-phosphate (PubMed:31950558). Part of a bifunctional DHAP-shunt salvage pathway for SAM by-products (PubMed:31950558).
  Evidence for the pathway: by sequence model

Sub-pathway: L-methionine from S-methyl-5-thio-alpha-D-ribose 1-phosphate
Step 1 of 6: Methylthioribose-1-phosphate isomerase, gene mtnA (Rru_A0360), UniProt Q2RXI0, EC 5.3.1.23
  5-(methylsulfanyl)-alpha-D-ribose 1-phosphate => 5-(methylsulfanyl)-D-ribulose 1-phosphate [RHEA:19989] PMID:23042035, PMID:31950558
  5-deoxy-alpha-D-ribose 1-phosphate => 5-deoxy-D-ribulose 1-phosphate [RHEA:61296] PMID:23042035, PMID:31950558
  Function: Catalyzes the interconversion of methylthioribose-1-phosphate (MTR-1-P) into methylthioribulose-1-phosphate (MTRu-1-P) (PubMed:23042035, PubMed:31950558). Also catalyzes the interconversion of 5-deoxyribose 1-phosphate and 5-deoxyribulose 1-phosphate (PubMed:23042035, PubMed:31950558). Part of a bifunctional DHAP-shunt salvage pathway for SAM by-products (PubMed:31950558).
  Evidence for the pathway: by sequence model

Pathway: L-methionine biosynthesis via salvage pathway (amino-acid biosynthesis) in Rhodospirillum rubrum (strain ATCC 11170 / ATH 1.1.1 / DSM 467 / LMG 4362 / NCIMB 8255 / S1).
